Organism: Geobacillus sp. (strain WCH70)

Sub-pathway: heme O from protoheme
Step 1 of 1: Protoheme IX farnesyltransferase, gene ctaB (GWCH70_0982), UniProt C5D862, EC 2.5.1.141
  heme b + (2E,6E)-farnesyl diphosphate + H2O = Fe(II)-heme o + diphosphate [RHEA:28070]
  Location: Cell membrane; Multi-pass membrane protein
  Function: Converts heme B (protoheme IX) to heme O by substitution of the vinyl group on carbon 2 of heme B porphyrin ring with a hydroxyethyl farnesyl side group.
  Evidence for the pathway: by sequence model

Pathway: heme O biosynthesis (porphyrin-containing compound metabolism) in Geobacillus sp. (strain WCH70).
